ACOT9 (Homo sapiens): relations recorded in Comparative Toxicogenomics Database
Gene-to-gene relations here were derived automatically, often by joining two papers through a shared chemical. They need not mean that one gene acts on the other.

ACOT9 has its state changed by AQP7 [PMID 11972053, 32406909]; AQP9 [PMID 11972053, 19341753, 32406909]; AS3MT [PMID 28537708, 32406909]; CTSL [PMID 23968587, 32406909]; GSTO1 [PMID 16930657, 32406909]; OGA; PNP [PMID 12928150, 19248796, 32406909]; SLCO1B1 [PMID 16479312, 32406909].
ACOT9 is affected by 17beta-hydroxy-5alpha-androstan-3-one [PMID 29581250]; Arsenic Trioxide [PMID 22521957]; Bisphenol B [PMID 34186270]; N(alpha)-methyl-L-tryptophan [PMID 31054353]; Resveratrol [PMID 23557933]; arsenite(3-) [PMID 32406909]; atrazine [PMID 22378314]; benzene [PMID 15929907]; benzo[a]pyrene [PMID 27901495]; benzo[a]pyrene diol epoxide I [PMID 19150397]; bisphenol A [PMID 29275510]; butanal [PMID 30002397]; carbamazepine [PMID 25979313]; copper(II) sulfate [PMID 19549813]; crocidolite asbestos [PMID 29523930]; cyclosporin A [PMID 20106945, 25562108]; enzyme inhibitor [PMID 23301498]; heptanal [PMID 30002397]; hexanal [PMID 30002397]; ivermectin [PMID 32959892]; nickel atom [PMID 25583101]; nonanal [PMID 30002397]; obeticholic acid [PMID 27939613]; octanal [PMID 30002397]; pentanal [PMID 30002397].
ACOT9 is affected by perfluorooctanoic acid [PMID 26879310]; propanal [PMID 30002397]; sunitinib [PMID 31533062]; testosterone [PMID 33359661]; tetrahydropalmatine [PMID 20109541]; valproic acid [PMID 29154799].
ACOT9 is in a complex with G3BP1.